Pyrrolidonecarboxylic Acid
Pimephales promelas, Comparative Toxicogenomics Database, MeSH D011761

Effects on cell and tissue processes:
- [N-(1,3-dimethylbutyl)-N'-phenyl-p-phenylenediamine quinone affects amino acid metabolic process] which results in increased abundance of Pyrrolidonecarboxylic Acid, in Liver (PMID 37451416)
